A glycan

## Properties
- Composition: (GlcNAc)1 (MurNAc)1 (D-Ala-D-Ala-Lys-gamma-D-Glu-Ala)1 (PP-Und)1

Name of this glycan: (GlcNAc)1 (MurNAc)1 (D-Ala-D-Ala-Lys-gamma-D-Glu-Ala)1 (PP-Und)1
KEGG glycan G10553

## Comment
- Same as: C05893

## Cross-references
- GlyTouCan: G88499BX
